gamma-linolenate biosynthesis I (plants) (MetaCyc pathway; reactions matched in BKMS-react)

1. [glycerolipid]-linoleate + dioxygen + reduced ferredoxin [iron-sulfur] cluster + H+ = [glycerolipid]-gamma-linolenate + H2O + oxidized ferredoxin [iron-sulfur] cluster
   enzyme: sn-1 linoleoyl-lipid 6-desaturase (EC 1.14.19.46)
   note: natural substrates, generic, protein
   ids: MetaCyc RXN-8343
Gene names in square brackets are Swiss-Prot proteins with that EC number.